Reactions and enzymes of one metabolic pathway
- 3-phenylpropanoate dioxygenase (EC 1.14.12.19) [Escherichia coli K-12 hcaE, hcaF]: 3-phenylpropanoate + NADH + H+ + O2 = 3-(cis-5,6-dihydroxycyclohexa-1,3-dien-1-yl)propanoate + NAD+
   note: HcaA1 HcaA2 HcaC HcaD; natural substrates
   ids: KEGG R06782; MetaCyc HCAMULTI-RXN; BRENDA BR48602
- 3-(3-hydroxyphenyl)propanoate hydroxylase (EC 1.14.13.127) [Escherichia coli K-12 mhpA]: 3-(3-hydroxyphenyl)propanoate + NADH + H+ + O2 = 3-(2,3-dihydroxyphenyl)propanoate + H2O + NAD+
   note: natural substrates
   ids: KEGG R06786; MetaCyc MHPHYDROXY-RXN; BRENDA BR49599
- 3-(cis-5,6-dihydroxycyclohexa-1,3-dien-1-yl)propanoate dehydrogenase (EC 1.3.1.87) [Escherichia coli K-12 hcaB]: 3-(cis-5,6-dihydroxycyclohexa-1,3-dien-1-yl)propanoate + NAD+ = 3-(2,3-dihydroxyphenyl)propanoate + NADH + H+
   note: natural substrates
   ids: KEGG R06784; MetaCyc PHENPRODIOLDEHYDROG-RXN; BRENDA BR49569
- 3-carboxyethylcatechol 2,3-dioxygenase (EC 1.13.11.16) [Escherichia coli K-12 mhpB]: 3-(2,3-dihydroxyphenyl)propanoate + O2 = (2Z,4E)-2-hydroxy-6-oxonona-2,4-diene-1,9-dioate
   note: natural substrates
   ids: KEGG R04376; MetaCyc 1.13.11.16-RXN; SABIO-RK 4072; BRENDA BR37079
- 2-hydroxy-6-oxonona-2,4-dienedioate hydrolase (EC 3.7.1.14) [Escherichia coli K-12 mhpC]: (2Z,4E)-2-hydroxy-6-oxonona-2,4-diene-1,9-dioate + H2O = (2Z)-2-hydroxypenta-2,4-dienoate + succinate
   note: natural substrates
   ids: MetaCyc MHPCHYDROL-RXN; BRENDA BR49770
Gene names in square brackets are Swiss-Prot proteins with that EC number.

Pathway: 3-phenylpropanoate and 3-(3-hydroxyphenyl)propanoate degradation to 2-hydroxypentadienoate (MetaCyc pathway; reactions matched in BKMS-react)